EC 2.4.1.101: alpha-1,3-mannosyl-glycoprotein 2-beta-N-acetylglucosaminyltransferase

Other names: alpha-1,3-mannosyl-glycoprotein beta-1,2-N-acetylglucosaminyltransferase; GlcNAc-T I; GnTI; N-acetylglucosaminyltransferase I; N-glycosyl-oligosaccharide-glycoprotein N-acetylglucosaminyltransferase I; uridine diphosphoacetylglucosamine-alpha-1,3-mannosylglycoprotein beta-1,2-N-acetylglucosaminyltransferase
Class: Transferases (EC 2.-.-.-) > Glycosyltransferases (EC 2.4.-.-) > Hexosyltransferases (EC 2.4.1.-)
Reaction catalysed:
- N(4)-(alpha-D-Man-(1->3)-[alpha-D-Man-(1->3)-[alpha-D-Man-(1->6)]-alpha-D-Man-(1->6)]-beta-D-Man-(1->4)-beta-D-GlcNAc-(1->4)-beta-D-GlcNAc)-L-asparaginyl-[protein] (N-glucan mannose isomer 5A1,2) + UDP-N-acetyl-alpha-D-glucosamine = N(4)-{beta-D-GlcNAc-(1->2)-alpha-D-Man-(1->3)-[alpha-D-Man-(1->3)-[alpha-D-Man-(1->6)]-alpha-D-Man-(1->6)]-beta-D-Man-(1->4)-beta-D-GlcNAc-(1->4)-beta-D-GlcNAc}-L-asparaginyl-[protein] + UDP + H(+)
Rhea reactions: N(4)-(alpha-D-Man-(1->3)-[alpha-D-Man-(1->3)-[alpha-D-Man-(1->6)]-alpha-D-Man-(1->6)]-beta-D-Man-(1->4)-beta-D-GlcNAc-(1->4)-beta-D-GlcNAc)-L-asparaginyl-[protein] (N-glucan mannose isomer 5A1,2) + UDP-N-acetyl-alpha-D-glucosamine = N(4)-{beta-D-GlcNAc-(1->2)-alpha-D-Man-(1->3)-[alpha-D-Man-(1->3)-[alpha-D-Man-(1->6)]-alpha-D-Man-(1->6)]-beta-D-Man-(1->4)-beta-D-GlcNAc-(1->4)-beta-D-GlcNAc}-L-asparaginyl-[protein] + UDP + H(+) (RHEA:11456)
Comments:
- The enzyme, found in plants and animals, participates in the processing of N-glycans in the Golgi apparatus.
- Its action is required before the other N-acetylglucosaminyltransferases involved in the process (GlcNAcT-II through VI) can act.
- While the natural substrate (produced by EC 3.2.1.113) is described here, the minimal substrate recognized by the enzyme is alpha-D-Man-(1->3)-beta-D-Man-R.
- Formerly EC 2.4.1.51.
Cofactors recorded on its proteins: Mn(2+) (6)
Pathways recorded on its proteins:
- Protein modification; protein glycosylation (6)

Swiss-Prot proteins (6 in 6 organisms):
- Arabidopsis thaliana (Mouse-ear cress): GNTI (Q9XGM8)
- Caenorhabditis elegans: gly-13 (Q11068)
- Homo sapiens (Human): MGAT1 (P26572)
- Mus musculus (Mouse): Mgat1 (P27808)
- Oryctolagus cuniculus (Rabbit): MGAT1 (P27115)
- Rattus norvegicus (Rat): Mgat1 (Q09325)
